Organism: Homo sapiens
Source: CollecTRI2
Regulator class: other regulator or complex
Content: signed links from curated resources and from text mining of abstracts (ExTRI2); counts in brackets are statements of an increase or a decrease

Activated targets (2):
- CD68 (CD68 molecule): GOA
- CD86 (CD86 molecule): GOA

Regulator: TYROBP (transmembrane immune signaling adaptor TYROBP)
